A lipid-related gene of Homo sapiens (LIPID MAPS Proteome Database).

Summary: The protein encoded by this gene is a tetrahydrobiopterin- and iron-dependent enzyme that cleaves the ether bond of alkylglycerols. Sequence comparisons distinguish this protein as forming a third, distinct class of tetrahydrobiopterin-dependent enzymes. Variations in this gene have been associated with decreased glucose-stimulated insulin response, type 2 diabetes, and susceptibility to intracranial aneurysms. [provided by RefSeq, Aug 2012]
GO function: iron ion binding (IEA); monooxygenase activity (IEA)
GO process: fatty acid biosynthetic process (IEA)
Domains: Fatty_acid_hydroxylase

The entry described above is AGMO, alkylglycerol monooxygenase (Homo sapiens).